iodonitrotetrazolium (cpd22643) in ModelSEED biochemistry

formula C19H13IN5O2, charge 1, mass 470.0; SMILES O=[N+]([O-])c1ccc(-[n+]2nc(-c3ccccc3)nn2-c2ccc(I)cc2)cc1; InChIKey YCMNFTXISHKEBZ-UHFFFAOYSA-N

Synonyms: Iodonitro tetrazolium violet

MetaCyc CPD-10339

Formed in:
- iodonitrotetrazolium [inside] <=> iodonitrotetrazolium [outside] (rxn39120)